Regulon: GlnR regulon
Species: Streptococcus uberis 0140J
Database: RegPrecise 3
Biological process: Nitrogen assimilation
Effector: Phosphorylated NtrB, signal histidine kinase
Regulator family: MerR
Regulator locus tag: SUB1627
Regulog: GlnR - Streptococcaceae
Regulator type: Transcription factor
Regulation mode: repressor
Size: 8 genes in 3 operons
Method: comparative genomics reconstruction; positions are relative to the first gene's start codon

Regulated operons:
- glnR-glnA. Site: ATGTCAGAAAATGTGACAT at -76 (score 5.8). Genes: glnR (SUB1627): Nitrogen metabolism transcriptional regulator GlnR, MerR family; glnA (SUB1626): Glutamine synthetase type I (EC 6.3.1.2).
- glnP-glnQ. Site: ATGTTATATTTTCTAACAT at -91 (score 6.2). Genes: glnP (SUB1152): Glutamine ABC transporter, permease and substrate-binding protein; glnQ (SUB1153): Glutamine ABC transporter, ATP-binding protein.
- gluQ-gluH-gluM-gluP. Site: GTGTCAGAAAACCTAACAT at -40 (score 5.7). Genes: gluQ (SUB0551): Glutamate ABC transporter, ATP-binding protein; gluH (SUB0550): Glutamate ABC transporter, substrate-binding protein; gluM (SUB0549): Glutamate ABC transporter, permease protein 1; gluP (SUB0548): Glutamate ABC transporter, permease protein 2.
